EC 2.7.4.33: AMP-polyphosphate phosphotransferase

Other names: PPK2D
Class: Transferases (EC 2.-.-.-) > Transferring phosphorus-containing groups (EC 2.7.-.-) > Phosphotransferases with a phosphate group as acceptor (EC 2.7.4.-)
Reaction catalysed:
- [phosphate](n) + ADP = [phosphate](n+1) + AMP
Rhea reactions: [phosphate](n) + ADP = [phosphate](n+1) + AMP (RHEA:57820)
Comments:
- The enzyme, characterized from the bacteria Acinetobacter johnsonii and Pseudomonas aeruginosa, transfers a phosphate group from polyphosphates to nucleotide monophosphates.
- The highest activity is achieved with AMP, but the enzyme can also phosphorylate GMP, dAMP, dGMP, IMP, and XMP.
- The reverse reactions were not detected.
Cofactors recorded on its proteins: Mg(2+) (2)

Swiss-Prot proteins (3 in 3 organisms):
- Acinetobacter johnsonii: pap (Q83XD3)
- Pseudomonas aeruginosa (strain ATCC 15692 / DSM 22644 / CIP 104116 / JCM 14847 / LMG 12228 / 1C / PRS 101 / PAO1): PA3455 (Q9HYF1)
- Pseudomonas syringae pv. tomato (strain ATCC BAA-871 / DC3000): PSPTO_1640 (Q886D9)
